Decreased, 3-hydroxyacyl-CoA dehydrogenase type-2 activity
Key event 8, AOP-Wiki

Level of organisation: Cellular
Cell type: hepatocyte
Component: process 3-hydroxyacyl-CoA dehydrogenase activity (GO:0003857), object 3-hydroxyacyl-CoA dehydrogenase type-2 (PR:000008774), action decreased
Upstream events: Decreased, HSD17B10 expression
Downstream events: Decrease, Fatty acid beta-oxidation

Part of:
- Peroxisomal Fatty Acid Beta-Oxidation Inhibition Leading to Steatosis (AOP 36, as key event)